Tropomyosin

Organism: Homo sapiens

Regulation
Troponin activates (+) Tropomyosin
[Calcium:Troponin] activates (+) Tropomyosin

Subunits
Tropomyosin alpha-1 chain (TPM1, UniProt P09493). Binds to actin filaments in muscle and non-muscle cells. Plays a central role, in association with the troponin complex, in the calcium dependent regulation of vertebrate striated muscle contraction. Smooth muscle contraction is regulated by interaction with caldesmon. In non-muscle cells is implicated in stabilizing cytoskeleton actin filaments
Tropomyosin beta chain (TPM2, UniProt P07951). Binds to actin filaments in muscle and non-muscle cells. Plays a central role, in association with the troponin complex, in the calcium dependent regulation of vertebrate striated muscle contraction. Smooth muscle contraction is regulated by interaction with caldesmon. In non-muscle cells is implicated in stabilizing cytoskeleton actin filaments